Compound: Protoemetine
KEGG compound C11816

Properties:
Formula: C19H27NO3
Exact mass: 317.1991
Mol weight: 317.42

Reactions:
Protoemetine <=> Tubulosine (R05894)
Protoemetine + Tryptamine <=> Deoxytubulosine (R05895)
Protoemetine <=> Ankorine (R05897)
6-O-Methyl-N-deacetylisoipecoside aglycon <=> Protoemetine (R11683)
Protoemetine + Dopamine <=> 7'-O-Demethylcephaeline + H2O (R11684)

Pathways:
Isoquinoline alkaloid biosynthesis (map00950)
Biosynthesis of alkaloids derived from shikimate pathway (map01063)
Biosynthesis of secondary metabolites (map01110)

Classification:
Phytochemical compounds > Alkaloids > Alkaloids derived from tyrosine > Isoquinoline alkaloids

Cross-references:
CAS: 549-91-7
PubChem: 13980
ChEBI: 8589
KNApSAcK: C00027472
J-GLOBAL: J15.491A
